Exchange in Leuconostoc mesenteroides subsp. mesenteroides ATCC 8293
Subsystem of Koduru2022 - Leuconostoc mesenteroides subsp. mesenteroides ATCC 8293 (BioModels MODEL2311240001), a genome-scale metabolic model of Leuconostoc mesenteroides subsp. mesenteroides ATCC 8293. It holds 128 reactions.

reaction | equation | compartment | EC | gene rule | PMID
biomass: biomass equation LME specific | 0.00011235 L. mesenteroides Carbohydrate + 9.362e-05 L. mesenteroides Deoxyribonucleic acid + 2.076e-05 L. mesenteroides Glycolipid + 1.486e-05 lipoteichoic acid (n=25, LPL specific) + 2.063e-05 L. mesenteroides Phosphalipid + 0.002687 L. mesenteroides Protein + 0.00022797 L. mesenteroides RNA + 13.613 Adenosine triphosphate + 1e-05 Biotin + 0.0002 Coenzyme A + 13.613 Water + 0.002 Nicotinamide adenine dinucleotide + 1e-05 Pyridoxine 5'-phosphate + 0.11907 GlcNAc-(1->4)-Mur2Ac(oyl-L-Ala-g-D-Glu-L-Lys-D-Ala) + 1e-05 Riboflavin + 1e-05 5,6,7,8-Tetrahydromethanopterin + 1e-05 Thiamin monophosphate + 0.0002 Undecaprenyl diphosphate -> 13.613 Adenosine diphosphate + 13.613 Proton + 13.613 Phosphate | cytoplasm | - | - | -
Boundary reactions, extracellular, leaves the system: (R,R)-2,3-Butanediol; 2-methyl butanol; Diacetyl; 4-Aminobutanoate; N-Acetyl-D-glucosamine; Adenine; L-Arabinose; Ascorbate; Maltose; cellobiose; Cyanate; CO2; Dextran; Formate; D-Fructose; D-Galactose; Galactitol; D-Gluconate; Glycine_betaine; Glycerol; Guanine; Bicarbonate; Lactose; L-Malate; D-Mannose; D-Methionine; NMN; Nitrate; O2; Putrescine; D-Ribose; Spermidine; Stachydrine; Succinate; Sucrose; Thymidine; Uracil; Xanthine; D-Xylose; beta-D-Xyloside; Ethanolamine; D-Lactate; Acetate; Pyridoxine; Raffinose; Stachyose; Galactosylglycerol; 1 alpha D Galactosyl myo inositol; Epimelibiose; strch; Kestose (2 fru, 1 glc inulin-type fructo-oligosaccharide); trehalose; Melibiose; 2 hydroxy 3 methyl butanoate; 2 hydroxy 3 methyl pentanoate; D-Alanine; Methanethiol; Glycolaldehyde; Diphosphate; D-Serine; L 2 hydroxyisocaproate; 3-methylbutanol; Choline; D-Mannitol; L-Lactate; D-Glucosamine; Mannotriose (beta-1,4); 2 methyl butanoic acid; 3 methylbutanoic acid; 2 methylpropanoic acid; Isobutyrate; octanoate (n-C8:0); dca; ddca; ttdca; Hexadecanoate (n-C16:0); Hexadecenoate (n-C16:1); Octadecanoate (n-C18:0); Octadecenoate (n-C18:1).
Boundary reactions, extracellular, both ways: Chloride ion; CO2; D-Glucose; Hydrogen_sulfide; H+; H2O; Magnesium; Manganese ion; Molybdenum ion; Sodium ion; Ammonium; Nickel ion; Phosphate; Sulfate; Zinc; L-Alanine; L-Arginine; L-Aspartate; L-Asparagine; L-Cysteine; L-Glutamate; L-Glutamine; L-Glycine; L-Histidine; L-Isoleucine; L-Leucine; L-Lysine; L-Methionine; L-Phenylalanine; L-Proline; L-Serine; L-Tyrosine; L-Tryptophan; L-Valine; L-threonine; Biotin; Folate; Nicotinate; Pantothenate; Riboflavin; Thiamine.
Boundary reactions, cytoplasm, leaves the system: S-adenosyl-4-methylthio-2-oxobutanoate; Methanol; 4,5-dihydroxy-2,3-pentanedione; Carbon monooxide; 5'-deoxyadenosine; Cellulose; arabinan complex (Mtb).